DAB2 (disabled homolog 2, mitogen-responsive phosphoprotein (Drosophila))
Signalling relations curated in SPIKE. Organism: Homo sapiens.

Downstream: DAB2 activates (+) AXIN1 by physical interaction. Zebra fish. Dab2 stabilizes Axin and attenuates Wnt/beta-catenin signaling by preventing PP1 from binding Axin. [Jiang 2009, PMID 19581931]
Downstream: DAB2 inhibits (-) PP1 by indirect, acting on PPP1R2. Zebrafish [Jiang 2009, PMID 19581931]
Interacts with: SLK [PMID 17474147]; PIN1 (IP) [PMID 16713569]; PIK3R1 [PMID 17474147]; LRP2 (IP) [PMID 16713569]; SMAD3 (IP) [PMID 11387212, 16713569]; SMAD2 (IP) [PMID 11387212, 16713569]; DVL3 (IP) [PMID 12805222, 16713569]; CFTR (Y2H) [PMID 17145710]; CDK1 (IP) [PMID 16713569]; CSK (IP) [PMID 16713569]; DIP2A (IP) [PMID 16713569]; AP2M1 (IP) [PMID 16713569]; TGFBR2 (IP) [PMID 11387212, 16713569]; TGFBR1 (IP) [PMID 11387212, 16713569]; SRC (IP) [PMID 16713569]; GRB2 (IP) [PMID 11371563, 16713569, 17474147, 20936779]; NCK1 [PMID 17474147]; MYO6 (IP) [PMID 11906161, 11967127, 16713569]; FYN [PMID 17474147]; FGR (IP) [PMID 16713569]; SMURF2 (IP) [PMID 15231748, 16713569]; MIB1 (IP) [PMID 16713569]